Proposed model for topoisomerase inhibitor mediated cellular death
Natural Compounds as Anticancer Agents Targeting DNA Topoisomerases. Chetan Kumar Jain, et al. Curr Genomics. 2017 Feb;18(1):75-92. PMC5321768, Fig. (2)

Proposed model for topoisomerase inhibitor mediated cellular death. Inhibition of DNA topoisomerases by catalytic topoisomerase inhibitors or topoisomerase poisons interferes with DNA replication, recombination, transcription and decatenation, and causes DNA damage. These generate cellular stress, lead to cell cycle arrest and ultimately induce apoptotic cell death pathway.

Candidate Homo sapiens genes, from OCR of the figure and alias matching: BAX, BBC3, APAF1, TP53, PMAIP1
